Cord Factors
Homo sapiens, Comparative Toxicogenomics Database, MeSH D003311

Cord Factors results in increased activity of protein mutant form:
- CLEC4E (PMID 26296894)

Interactions in context:
- CLEC4E protein results in increased susceptibility to Cord Factors (PMID 26296894)
- Cord Factors binds to and results in increased activity of CLEC4E protein (PMID 26296894)
- [Cord Factors co-treated with CLEC4E] results in increased expression of CXCL2 protein (PMID 26296894)
- [Cord Factors co-treated with CLEC4E] results in increased expression of TNF protein (PMID 26296894)
